Pathway of miR-148a induction of apoptosis
MiR-148a promotes apoptosis by targeting Bcl-2 in colorectal cancer. H Zhang, et al. Cell Death Differ. 2011 Nov;18(11):1702-1710. PMC3190106, F6

Pathway of miR-148a induction of apoptosis. In the nucleus, pre-miR-148a is transcribed and processed from the miRNA gene in chromosome, which can also be repressed by transcription factor MYB by binding the TFBS-2 upstream of the miR-148a gene. The pre-miR-148a is exported to the cytoplasm, where it is further processed into the mature miR-148a, which is incorporated into the RISC with the argonaute family and other proteins. The RISCs silence Bcl-2 posttranscriptionally by directly binding the 3′-UTRs of Bcl-2 mRNAs. The downregulation of Bcl-2 subsequently activates the intrinsic apoptosis pathway by releasing cytochrome c from mitochondria, cleaving caspase 9, caspase 3 and PARP
